TAOK1
Organism: Homo sapiens
Modification: phosphorylation
Protein name: Serine/threonine-protein kinase TAO1

Substrates and sites (the sources may list a subunit or partner of the modifying enzyme):
- MAP2K3: Ser218 [NCI-PID, SIGNOR; PMID 17396146, 9786855]
- MARK1: Thr193 [KEA; PMID 14517247]; Thr215 [HPRD, PhosphoSite, dbPTM, phosphoELM; PMID 14517247, 14976552, 18691976]
- MARK2: Thr208 [SIGNOR, dbPTM; PMID 18424437, 14976552, 17192257, 19369195]
- RND3: Ser210 [PhosphoSite]; Ser218 [PhosphoSite]; Ser240 [PhosphoSite]